Pathway figure: Dual opposing signaling pathways of TRAIL
Paper: TRAIL combinations: The new ‘trail’ for cancer therapy (Review). ALAA REFAAT, et al. Oncol Lett. 2014 May;7(5):1327-1332. PMC3997674, Figure 1
Possible Homo sapiens genes, matched automatically to the figure's text: FADD, TRAF2, BID, BCL2

Caption: Dual opposing signaling pathways of TRAIL. (A) The apoptotic signaling pathway. (B) The resistance pathway developed against TRAIL-induced apoptosis. TRAIL, tumor necrosis factor-related apoptosis-inducing ligand.
